MNXR176819: L-phenylalanine N-monooxygenase

Reaction: CO2 (MNXM13) + N-benzylformamide (MNXM3065) + 2 NADP(+) (MNXM5) + 3 H2O (WATER) = 2 H(+) (MNXM1) + 2 O2 (MNXM735438) + 2 NADPH (MNXM738702) + L-phenylalanine (MNXM741664)
Mass and charge balanced.
EC numbers: 1.14.13.124 (Transferred entry: 1.14.14.40)

The same reaction in each source database:
- ModelSEED rxn23961 (L-phenylalanine N-monooxygenase; RXN-4602.c): 2 NADPH + 2 O2 + L-Phenylalanine + 2 H+ = 3 H2O + 2 NADP + CO2 + N-Benzylformamide
